DLGAP5 (DLG associated protein 5)
Homo sapiens, PhosphoSitePlus regulatory sites

Protein type: Cell cycle regulation; Microtubule-binding
UniProt: Q15398

Modified sites with a known effect (3):
- R122 methylation: RGIFKVGrYRPDMPC | function: intracellular localization | process: cell motility, inhibited | note: GR (Golgi apparatus [GA]) repositioning, 122K mutant stimulated CR (centrosome repositioning), GR and cell migration | PMID 36250981
- S627 phosphorylation: VKLFSGLsVSSEGPS | function: molecular association, regulation; intracellular localization | protein binding: KIF5B (induced); KPNB1 (induced) | PMID 37484914
- S725 phosphorylation: CLSSERMsLPLLAGG | function: molecular association, regulation; intracellular localization | protein binding: TRIP11 (induced); GOLGA3 (induced); GOLM1 (induced); GM130 (induced); GRASP65 (induced) | PMID 37370099
